MNXR131085: gluconolactonase

Reaction: Unknown (MNXM1104963) = D-Gulono-1,4-lactone (MNXM167562) + H2O (WATER)
Not balanced or not checked.
Compounds:
- Unknown (MNXM1104963; sabiorkM:7)
- D-Gulono-1,4-lactone (MNXM167562; sabiorkM:27375)
- H2O (WATER; mnx:WATER), H2O, charge 0, SMILES [H]O[H]
EC numbers: 3.1.1.17 (gluconolactonase)

The same reaction in each source database:
- SABIO-RK 12109: H2O + D-Gulono-1,4-lactone = Unknown
